Reaction: 2 H(+) (MNXM1) + (indol-3-yl)acetate (MNXM383) + NADPH (MNXM738702) = indole-3-acetaldehyde (MNXM518) + NADP(+) (MNXM5) + H2O (WATER)
Mass and charge balanced.
Compounds:
- H(+) (MNXM1; mnx:PROTON), H, charge 1, SMILES [H+]
- (indol-3-yl)acetate (MNXM383; chebi:30854), C10H8NO2, charge -1, SMILES O=C([O-])CC1=CNC2=C1C=CC=C2
- NADPH (MNXM738702; chebi:57783), C21H26N7O17P3, charge -4, SMILES NC(=O)C1=CN([C@@H]2O[C@H](COP(=O)([O-])OP(=O)([O-])OC[C@H]3O[C@@H](N4C=NC5=C4N=CN=C5N)[C@H](OP(=O)([O-])[O-])[C@@H]3O)[C@@H](O)[C@H]2O)C=CC1
- indole-3-acetaldehyde (MNXM518; chebi:18086), C10H9NO, charge 0, SMILES O=CCC1=CNC2=C1C=CC=C2
- NADP(+) (MNXM5; chebi:58349), C21H25N7O17P3, charge -3, SMILES NC(=O)C1=CC=C[N+]([C@@H]2O[C@H](COP(=O)([O-])OP(=O)([O-])OC[C@H]3O[C@@H](N4C=NC5=C4N=CN=C5N)[C@H](OP(=O)([O-])[O-])[C@@H]3O)[C@@H](O)[C@H]2O)=C1
- H2O (WATER; mnx:WATER), H2O, charge 0, SMILES [H]O[H]

The same reaction in each source database:
- BiGG: 2 H+ + Nicotinamide adenine dinucleotide phosphate - reduced + Indole 3 acetate C10H8NO2 = H2O H2O + Nicotinamide adenine dinucleotide phosphate + Indole 3 acetaldehyde C10H9NO
- BiGG: 2 H+ + Indole 3 acetate C10H8NO2 + Nicotinamide adenine dinucleotide phosphate - reduced = H2O H2O + Indole 3 acetaldehyde C10H9NO + Nicotinamide adenine dinucleotide phosphate
- ModelSEED: H2O + NADP + Indoleacetaldehyde = NADPH + 2 H+ + Indoleacetate

Names: Aldehyde dehydrogenase indole 3 acetaldehyde NADP; Aldehyde dehydrogenase indole 3 acetaldehyde NADP mitochondrial; RXN-5581.c.metaexp.NADP_NADPH; aldehyde dehydrogenase (indole-3-acetaldehyde, NADP); aldehyde dehydrogenase (indole-3-acetaldehyde, NADP), mitochondrial; ALDD20ym; aldehyde dehydrogenase [NAD(P)(+)]
EC numbers: 1.2.1.5 (aldehyde dehydrogenase [NAD(P)(+)])
Source identifiers: BiGG ALDD20y, BiGG ALDD20ym, ModelSEED rxn09882, ModelSEED rxn30345
MetaNetX MNXR95746
